Multiple sclerosis mechanism and therapies
Homo sapiens pathway, WikiPathways WP5540
Classified as: lymphocyte; T-helper 17 cell; multiple sclerosis; T-helper 1 cell; CD8-positive, alpha-beta T cell; T cell; professional antigen presenting cell; oligodendrocyte; B cell; neuron; macrophage

This diagram shows the immunopathogenesis of multiple sclerosis (MS) and therapeutic targets.  Available therapies for MS act through a range of mechanisms, including pleiotropic effects, immune cell depletion, inhibition of proliferation, and blockade of cell migration.  These intervene at various stages of the inflammatory process. 

Treatments exert their effects across the peripheral immune system, the blood–brain barrier, and within the central nervous system (CNS) itself.

Inspired by Figure 1 in Bierhansl et al. (2022).

How the pathway is wired (the order is not curated; it follows the arrows of the diagram):
1. (Ofatumumab, Ocrelizumab, Rituximab) -| MS4A1
2. Interferon-beta -| ITGA4:ITGB1 complex
3. Tolebrutinib -| BTK
4. Alemtuzumab -| CD52
5. (Cladribine, Teriflunomide) -| cell
6. cell -> cell (dashed line)
7. (Evobrutinib, Tolebrutinib) -| BTK
8. Glatiramer acetate -> cell
9. cell binds cell
10. Natalizumab -| ITGA4
11. cell => cell
12. Siponimod -| (S1PR1, S1PR5)
13. (Dimethyl fumarate, Diroximel fumarate) -| ITGA4:ITGB1 complex
14. Fingolimod -| S1PR1
15. Fingolimod -| S1PR3
16. Fingolimod -| S1PR4
17. Fingolimod -| S1PR5
18. cell -> cell
19. (Tolebrutinib, Cladribine) -| cell
20. Siponimod -| S1PR1
21. Siponimod -| S1PR5
22. Ozanimod -| S1PR1
23. Ozanimod -| S1PR5
24. Interferon-beta -| cell
25. Ponesimod -| S1PR1

Members (9): MS4A1, S1PR1, CD52, ITGA4, ITGB1, S1PR3, S1PR5, S1PR4, BTK

Compounds: Cladribine, Teriflunomide, Interferon-beta, Alemtuzumab, Evobrutinib, Tolebrutinib, Ofatumumab, Ocrelizumab, Rituximab, Dimethyl fumarate, Fingolimod, Siponimod, Ozanimod, Ponesimod, Glatiramer acetate, Natalizumab, Diroximel fumarate

Diagram labels: Periphery; Circulation; Blood-brain barrier; Central nervous system; Neo-follicles; Neuron; B cell; Lymph node; APC; Oligodendrocyte; T cell; Macrophage; Block egress from lymph node; Lymphocyte
References:
- Bierhansl L et al. (2022) Thinking outside the box: non-canonical targets in multiple sclerosis. Nat Rev Drug Discov. PMID 35668103